Pathway: cytochrome c assembly
Organism: Oceanobacillus iheyensis (strain DSM 14371 / CIP 107618 / JCM 11309 / KCTC 3954 / HTE831)

Class: Protein modification

Member: Thiol-disulfide oxidoreductase ResA, gene resA (OB1822), UniProt Q8CXF3
  Location: Cell membrane; Single-pass type II membrane protein
  Function: Thiol-disulfide oxidoreductase which is required in disulfide reduction during c-type cytochrome synthesis. May accept reducing equivalents from CcdA, leading to breakage of disulfide bonds in apocytochrome c; following this reduction heme can be covalently attached.
  Evidence for the pathway: by sequence model
